MNXR146746: Toluene monooxygenase pWW0

Reaction: NADH (MNXM10) + H(+) (MNXM1) + O2 (MNXM735438) + toluene (MNXM889) = benzyl alcohol (MNXM562) + NAD(+) (MNXM8) + H2O (WATER)
Mass and charge balanced.
Compounds:
- NADH (MNXM10; chebi:57945), C21H27N7O14P2, charge -2, SMILES NC(=O)C1=CN([C@@H]2O[C@H](COP(=O)([O-])OP(=O)([O-])OC[C@H]3O[C@@H](N4C=NC5=C4N=CN=C5N)[C@H](O)[C@@H]3O)[C@@H](O)[C@H]2O)C=CC1
- H(+) (MNXM1; mnx:PROTON), H, charge 1, SMILES [H+]
- O2 (MNXM735438; chebi:15379), O2, charge 0, SMILES O=O
- toluene (MNXM889; chebi:17578), C7H8, charge 0, SMILES CC1=CC=CC=C1
- benzyl alcohol (MNXM562; chebi:17987), C7H8O, charge 0, SMILES OCC1=CC=CC=C1
- NAD(+) (MNXM8; chebi:57540), C21H26N7O14P2, charge -1, SMILES NC(=O)C1=CC=C[N+]([C@@H]2O[C@H](COP(=O)([O-])OP(=O)([O-])OC[C@H]3O[C@@H](N4C=NC5=C4N=CN=C5N)[C@H](O)[C@@H]3O)[C@@H](O)[C@H]2O)=C1
- H2O (WATER; mnx:WATER), H2O, charge 0, SMILES [H]O[H]
EC numbers: 1.14.13; 1.14.13.-; 1.14.13.dw; 1.14.15.-

The same reaction in each source database:
- BiGG XMO (Toluene monooxygenase pWW0): H2O H2O + Nicotinamide adenine dinucleotide + Benzyl alcohol = H+ + Nicotinamide adenine dinucleotide - reduced + O2 O2 + Toluene
- ModelSEED rxn01852 (TOLUENE-SIDE-CHAIN-MONOOXYGENASE-RXN.c; toluene monooxygenase (pWW0)): NADH + O2 + H+ + Toluol = H2O + NAD + Phenylcarbinol
